Relations of Homo sapiens SRRT in Comparative Toxicogenomics Database, through Pathway Commons
Gene-to-gene relations here were derived automatically, often by joining two papers through a shared chemical. They need not mean that one gene acts on the other.

SRRT has its expression controlled by EPHB4 [PMID 30597193].
SRRT has its state changed by OGA.
SRRT is affected by 14-Deoxy-11,12-didehydroandrographolide [PMID 22101062]; 17beta-estradiol [PMID 19167446]; 2,2',4,4'-Tetrabromodiphenyl ether [PMID 19095052, 31675489]; 2,4,6-tribromophenol [PMID 31675489]; 2,4-dibromophenyl 2,4,6-tribromophenyl ether [PMID 31675489]; 2-methylcholine [PMID 21179406]; 3,3',5,5'-tetrabromobisphenol A [PMID 31675489]; 4,4'-sulfonyldiphenol [PMID 34186270]; Arsenic Trioxide [PMID 25419056]; Bisphenol B [PMID 34186270]; Copper [PMID 31162603]; Enterolactone [PMID 19167446]; FR900359 [PMID 37730182]; N(alpha)-methyl-L-tryptophan [PMID 31054353]; SB 203580 [PMID 26404762]; U0126 [PMID 26404762]; aflatoxin B1 [PMID 19770486, 22100608]; all-trans-retinoic acid [PMID 17218384]; anthra[1,9-cd]pyrazol-6(2H)-one [PMID 23219847]; aristolochic acid A [PMID 33212167]; benzo[a]pyrene [PMID 27901495, 32234424, 33278487]; benzo[a]pyrene diol epoxide I [PMID 20018196]; bisphenol A [PMID 29275510, 30816183, 31675489, 34947998]; bortezomib [PMID 20977926]; carbamazepine [PMID 25979313].
SRRT is affected by chelator [PMID 31162603]; coumarin [PMID 35688186]; coumestrol [PMID 19167446]; diazinon [PMID 22964155]; dicrotophos [PMID 28302478]; enzacamene [PMID 30597193]; enzyme inhibitor [PMID 23301498]; geldanamycin [PMID 26705709]; ivermectin [PMID 32959892]; lead(0) [PMID 19921347, 28903495]; ozone [PMID 35430440]; ribonucleotide; selenomethionine [PMID 17222674]; sodium arsenite [PMID 23219847, 26404762, 28595984, 34032870]; tert-butyl hydroperoxide [PMID 15336504]; tetramethylpyrazine [PMID 26404762]; valproic acid [PMID 23179753, 25979313, 29154799].